MNXR173257: gamma-Amino-gamma-cyanobutanoate aminohydrolase

Reaction: D-glutamate (MNXM331) + NH4(+) (MNXM729302) = gamma-amino-gamma-cyanobutanoic acid (MNXM6272) + 2 H2O (WATER)
Mass and charge balanced.
Compounds:
- D-glutamate (MNXM331; chebi:29986), C5H8NO4, charge -1, SMILES [NH3+][C@H](CCC(=O)[O-])C(=O)[O-]
- NH4(+) (MNXM729302; chebi:28938), H4N, charge 1, SMILES [H][N+]([H])([H])[H]
- gamma-amino-gamma-cyanobutanoic acid (MNXM6272; chebi:28474), C5H8N2O2, charge 0, SMILES N#CC(N)CCC(=O)O
- H2O (WATER; mnx:WATER), H2O, charge 0, SMILES [H]O[H]
EC numbers: 3.5.5.1 (nitrilase)

The same reaction in each source database:
- ModelSEED rxn15274 (gamma-Amino-gamma-cyanobutanoate aminohydrolase; R01887): 2 H2O + 4-Amino-4-cyanobutanoic acid = NH3 + D-Glutamate
